# MTA3 (metastasis associated 1 family member 3)

Organism: Homo sapiens
Source: CollecTRI
Content: signed transcription factor to target gene interactions collected from curated and text-mined resources

Repressed targets (3):
- CGB8 (chorionic gonadotropin subunit beta 8): ExTRI, TRRUST; PMID 23510993
- SNAI1 (snail family transcriptional repressor 1): TRRUST; PMID 23510993
- WNT4 (Wnt family member 4): ExTRI, NTNU curated; PMID 17050676

Targets with no sign in the literature, counted as activated by default (11):
- ACTR6 (actin related protein 6): IntAct; PMID 26028330
- AURKAIP1 (aurora kinase A interacting protein 1): IntAct; PMID 26028330
- BCAS3 (BCAS3 microtubule associated cell migration factor): IntAct; PMID 26028330
- CDH1 (cadherin 1): ExTRI; PMID 23671646
- CDH2 (cadherin 2): IntAct; PMID 26028330
- CTSG (cathepsin G): ExTRI; PMID 23510993
- KMT2E (lysine methyltransferase 2E (inactive)): IntAct; PMID 26028330
- MTA3 (metastasis associated 1 family member 3): ExTRI; PMID 23510993
- NCOA3 (nuclear receptor coactivator 3): IntAct; PMID 26028330
- POLR1F (RNA polymerase I subunit F): IntAct; PMID 26028330
- ZNF217 (zinc finger protein 217): IntAct; PMID 26028330
